4 reactions in ModelSEED biochemistry, ordered through shared intermediates.

1. CoM + Methylated-MtsB-Proteins <=> H+ + Methyl CoM + MtsB-Proteins
  RXN-8126.c, rxn24638; EC 2.1.1.251
2. H+ + 3-Methylthiopropionate + MtsB-Proteins <=> 3-mercaptopropanoic acid + Methylated-MtsB-Proteins
  RXN-8130.c, rxn24640; EC 2.1.1.251
3. CoM + Methylated-MtsB-Proteins <=> H+ + MtsB-Proteins
  unnamed reaction, rxn40598; EC 2.1.1.251
4. H+ + 3-Methylthiopropionate + MtsB-Proteins <=> 3-mercaptopropanoic acid
  unnamed reaction, rxn43485

The MetaCyc pathway above is methanogenesis from methylthiopropanoate.
Classes: Anaerobic Respiration; ; Sulfur Compound Metabolism; Inorganic Nutrient Metabolism; Generation of Precursor Metabolite and Energy; Degradation/Utilization/Assimilation
Contained in: Methanogenesis